ModelSEED biochemistry: compounds

S-(PGA1)-glutathione (cpd08162): formula C30H47N3O10S, charge -2, mass 641.0; SMILES CCCCC[C@H](O)/C=C/[C@H]1C(SC[C@H](NC(=O)CC[C@H]([NH3+])C(=O)[O-])C(=O)NCC(=O)[O-])CC(=O)C1CCCCCCC(=O)[O-]; InChIKey HXBAELAEMDXAJM-OTMUHFDOSA-L; KEGG C11304
Triphenyltetrazolium chloride (cpd08163): formula C19H15ClN4, charge 0, mass 35.0; SMILES [Cl-].c1ccc(-c2nn(-c3ccccc3)[n+](-c3ccccc3)n2)cc1; InChIKey PKDBCJSWQUOKDO-UHFFFAOYSA-M; synonyms 2,3,5-Triphenyltetrazolium chloride; KEGG C11305
Acetylleucyl-leucyl-norleucinal (cpd08164): formula C20H37N3O4, charge 0, mass 383.0; SMILES CCCC[C@@H](C=O)NC(=O)[C@H](CC(C)C)NC(=O)[C@H](CC(C)C)NC(C)=O; InChIKey FMYKJLXRRQTBOR-BZSNNMDCSA-N; KEGG C11306
Cetylpyridinium chloride (cpd08165): formula C21H40ClNO, charge 0, mass 35.0; SMILES CCCCCCCCCCCCCCCC[n+]1ccccc1.O.[Cl-]; InChIKey NFCRBQADEGXVDL-UHFFFAOYSA-M; KEGG C11307
Chymostatin (cpd08166): formula C31H41N7O6, charge 0, mass 607.0; SMILES CC(C)C[C@H](NC(=O)[C@@H](NC(=O)N[C@@H](Cc1ccccc1)C(=O)[O-])C1CCNC(N)=[NH+]1)C(=O)N[C@H](C=O)Cc1ccccc1; InChIKey MRXDGVXSWIXTQL-HYHFHBMOSA-N; KEGG C11308
Calcimycin (cpd08167): formula C29H36N3O6, charge -1, mass 522.0; SMILES CNc1ccc2oc(C[C@@H]3OC4(CC[C@@H]3C)O[C@H](C(C)C(=O)c3ccc[nH]3)[C@H](C)C[C@H]4C)nc2c1C(=O)[O-]; InChIKey HIYAVKIYRIFSCZ-CVXKHCKVSA-M; synonyms Ionophore A23187; KEGG C11309
Cyperquat (cpd08168): formula C12H12N, charge 1, mass 170.0; SMILES C[n+]1ccc(-c2ccccc2)cc1; InChIKey FMGYKKMPNATWHP-UHFFFAOYSA-N; synonyms 1-Methyl-4-phenylpyridinium; 1-methyl-4-phenylpyridinium; MPP+; N-Methyl-4-phenylpyridine; KEGG C11310; MetaCyc CPD-22666
Oligomycin A (cpd08169): formula C45H74O11, charge 0, mass 790.0; SMILES CC[C@@H]1/C=C/C=C/C[C@H](C)[C@@H](O)[C@](C)(O)C(=O)[C@H](C)[C@@H](O)[C@H](C)C(=O)[C@H](C)[C@@H](O)[C@H](C)/C=C/C(=O)O[C@H]2[C@@H](C)[C@@H](CC1)O[C@@]1(CC[C@@H](C)[C@@H](C[C@H](C)O)O1)[C@@H]2C; InChIKey MNULEGDCPYONBU-WMBHJXFZSA-N; KEGG C11311
Oligomycin B (cpd08170): formula C45H72O12, charge 0, mass 804.0; SMILES CC[C@@H]1/C=C/C=C/C[C@H](C)[C@@H](O)[C@](C)(O)C(=O)[C@H](C)[C@@H](O)[C@H](C)C(=O)[C@H](C)[C@@H](O)[C@H](C)/C=C/C(=O)O[C@H]2[C@@H](C)[C@@H](CC1)O[C@]1(O[C@H](C[C@H](C)O)[C@H](C)CC1=O)[C@@H]2C; InChIKey QPRQJOHKNJIMGN-UXAQBZNTSA-N; KEGG C11312
Oligomycin C (cpd08171): formula C45H74O10, charge 0, mass 774.0; SMILES CC[C@@H]1/C=C/C=C/C[C@H](C)[C@@H](O)[C@@H](C)C(=O)[C@H](C)[C@@H](O)[C@H](C)C(=O)[C@H](C)[C@@H](O)[C@H](C)/C=C/C(=O)O[C@H]2[C@@H](C)[C@@H](CC1)O[C@@]1(CC[C@@H](C)[C@@H](C[C@H](C)O)O1)[C@@H]2C; InChIKey CMMLZMMKTYEOKV-JEKNLLRFSA-N; KEGG C11313
Rutamycin (cpd08172): formula C44H72O11, charge 0, mass 776.0; SMILES CC[C@@H]1/C=C/C=C/C[C@H](C)[C@@H](O)[C@](C)(O)C(=O)[C@H](C)[C@@H](O)[C@H](C)C(=O)[C@H](C)[C@@H](O)[C@H](C)/C=C/C(=O)O[C@@H]2C[C@]3(CC[C@@H](C)[C@@H](C[C@H](C)O)O3)O[C@H](CC1)[C@@H]2C; InChIKey LVWVMRBMGDJZLM-WXPRFNGZSA-N; synonyms Oligomycin D; KEGG C11314
S-(p-Azidophenacyl)glutathione (cpd08173): formula C18H21N6O7S, charge -1, mass 466.0; SMILES [N-]=[N+]=Nc1ccc(C(=O)CSC[C@H](NC(=O)CC[C@H]([NH3+])C(=O)[O-])C(=O)NCC(=O)[O-])cc1; InChIKey POHHFIIXXRDDJW-STQMWFEESA-M; synonyms S-(4-Azidophenacyl)glutathione; KEGG C11315
Tetraphenylarsonium (cpd08174): formula C24H20As, charge 1, mass 383.0; SMILES c1ccc([As+](c2ccccc2)(c2ccccc2)c2ccccc2)cc1; InChIKey PJMJFVQKDBRMIP-UHFFFAOYSA-N; KEGG C11316
DAMGO (cpd08175): formula C26H36N5O6, charge 1, mass 514.0; SMILES C[C@@H](NC(=O)[C@@H]([NH3+])Cc1ccc(O)cc1)C(=O)NCC(=O)N(C)[C@@H](Cc1ccccc1)C(=O)NCCO; InChIKey HPZJMUBDEAMBFI-WTNAPCKOSA-O; synonyms (D-Ala(2)-mephe(4)-gly-ol(5))enkephalin; Tyr-D-Ala-Gly-MePhe-Gly-ol; KEGG C11318
3,5-Dinitrosalicylic acid (cpd08176): formula C7H2N2O7, charge -2, mass 226.0; SMILES O=C([O-])c1cc([N+](=O)[O-])cc([N+](=O)[O-])c1[O-]; InChIKey LWFUFLREGJMOIZ-UHFFFAOYSA-L; KEGG C11319
D-Ornithine hydrochloride (cpd08177): formula C5H13ClN2O2, charge 0, mass 131.0; SMILES [Cl-].[NH3+]CCC[C@@H]([NH3+])C(=O)[O-]; InChIKey GGTYBZJRPHEQDG-PGMHMLKASA-N; KEGG C11320
CHAPS (cpd08178): formula C32H58N2O7S, charge 0, mass 614.0; SMILES C[C@H](CCC(=O)NCCC[N+](C)(C)CCCS(=O)(=O)[O-])[C@H]1CC[C@H]2[C@@H]3[C@H](O)C[C@@H]4C[C@H](O)CC[C@]4(C)[C@H]3C[C@H](O)[C@]12C; InChIKey UMCMPZBLKLEWAF-BCTGSCMUSA-N; synonyms 3-((3-Cholamidopropyl)dimethylammonium)-1-propanesulfonate; 3-[(3-cholamidopropyl)-dimethylammonio]-1-propane-sulfonate; 3-[(3-cholamidopropyl)dimethylammonium]-1-propansulfonate; KEGG C11321; MetaCyc CPD0-1088
4,5,6,7-Tetrachloro-2-trifluoromethylbenzimidazole (cpd08179): formula C8HCl4F3N2, charge 0, mass 322.0; SMILES FC(F)(F)c1nc2c(Cl)c(Cl)c(Cl)c(Cl)c2[nH]1; InChIKey QLKDMIUEWFNEPV-UHFFFAOYSA-N; KEGG C11322
Chromotropic acid (cpd08180): formula C10H6O8S2, charge -2, mass 318.0; SMILES O=S(=O)([O-])c1cc(O)c2c(O)cc(S(=O)(=O)[O-])cc2c1; InChIKey HLVXFWDLRHCZEI-UHFFFAOYSA-L; synonyms 4,5-Dihydroxynaphthalene-2,7-disulfonic acid; KEGG C11323
6-(3,3-DMA)chrysin (cpd08181): formula C20H16O4, charge -2, mass 322.0; SMILES CC(C)=CCc1c([O-])cc2oc(-c3ccccc3)cc(=O)c2c1[O-]; InChIKey SIXNWJHCSFYZBN-UHFFFAOYSA-L; synonyms 6-(3,3-Dimethylallyl)chrysin; KEGG C11324
8-(3,3-DMA)chrysin (cpd08182): formula C20H17O4, charge -1, mass 322.0; SMILES CC(C)=CCc1c([O-])cc(O)c2c(=O)cc(-c3ccccc3)oc12; InChIKey WVBTWALEDCJRKA-UHFFFAOYSA-M; synonyms 8-(3,3-Dimethylallyl)chrysin; KEGG C11325
ANS (cpd08183): formula C16H12NO3S, charge -1, mass 298.0; SMILES O=S(=O)([O-])c1cccc2cccc(Nc3ccccc3)c12; InChIKey FWEOQOXTVHGIFQ-UHFFFAOYSA-M; synonyms 1-Anilino-8-naphthalenesulfonate; 8-Anilino-1-naphthalene sulfonic acid; 8-Anilinonaphthalene-1-sulfonate; 8-anilino-1-naphthalenesulfonate; 8-anilino-1-naphthalenesulfonic acid; 8-anilinonaphthalene-1-sulfonate; 8-anilinonaphthalenesulfonate; KEGG C11326; MetaCyc CPD-13245
2-Pyridyl hydroxymethane sulfonic acid (cpd08184): formula C6H6NO4S, charge -1, mass 188.0; SMILES O=S(=O)([O-])COc1ccccn1; InChIKey ABQCCSJVPWLMPL-UHFFFAOYSA-M; KEGG C11327
Leucyl-leucyl-norleucine (cpd08185): formula C18H35N3O4, charge 0, mass 357.0; SMILES CCCCC(NC(=O)C(CC(C)C)NC(=O)[C@@H]([NH3+])CC(C)C)C(=O)[O-]; InChIKey YBCFQECBCPDLII-NFOMZHRRSA-N; KEGG C11328
NAc-AAA-ME (cpd08186): formula C12H21N3O5, charge 0, mass 287.0; SMILES COC(=O)[C@H](C)NC(=O)[C@H](C)NC(=O)[C@H](C)NC(C)=O; InChIKey FKSWBCPVKXRWMC-FXQIFTODSA-N; synonyms N-Acetyl-ala-ala-ala-methylester; KEGG C11329
NAc-LLY (cpd08187): formula C23H34N3O6, charge -1, mass 448.0; SMILES CC(=O)NC(CC(C)C)C(=O)NC(CC(C)C)C(=O)NC(Cc1ccc(O)cc1)C(=O)[O-]; InChIKey UOLJNXIDIXAGKF-UHFFFAOYSA-M; synonyms N-Acetyl-leu-leu-tyr; KEGG C11330
LLY (cpd08188): formula C21H33N3O5, charge 0, mass 407.0; SMILES CC(C)C[C@H](NC(=O)[C@@H]([NH3+])CC(C)C)C(=O)N[C@@H](Cc1ccc(O)cc1)C(=O)[O-]; InChIKey UCNNZELZXFXXJQ-BZSNNMDCSA-N; synonyms Leu-leu-tyr; KEGG C11331
N-Acetyl-leucyl-leucine (cpd08190): formula C14H25N2O4, charge -1, mass 285.0; SMILES CC(=O)NC(CC(C)C)C(=O)NC(CC(C)C)C(=O)[O-]; InChIKey SQGBTKIDTKOYMS-UHFFFAOYSA-M; KEGG C11333
Tetramethylammonium chloride (cpd08191): formula C4H12ClN, charge 0, mass 35.0; SMILES C[N+](C)(C)C.[Cl-]; InChIKey OKIZCWYLBDKLSU-UHFFFAOYSA-M; synonyms N,N,N-Trimethylmethanaminium chloride; KEGG C11335
Mersalyl acid (cpd08192): formula C13H15HgNO5, charge -1, mass 483.0; SMILES COC([CH2][Hg])CNC(=O)c1ccccc1OCC(=O)[O-]; InChIKey JSYUKXVWRPINHC-UHFFFAOYSA-M; synonyms 2-(3-hydroxymercurio-2-methoxypropylcarbamoyl)phenoxyacetic acid; salyrganic acid; KEGG C11336; MetaCyc CPD0-1313
Tetramisole hydrochloride (cpd08193): formula C11H13ClN2S, charge 0, mass 204.0; SMILES [Cl-].c1ccc(C2CN3CCSC3=[NH+]2)cc1; InChIKey LAZPBGZRMVRFKY-UHFFFAOYSA-N; synonyms (+-)-Tetramisole hydrochloride; KEGG C11337
Bornyl acetate (cpd08194): formula C12H20O2, charge 0, mass 196.0; SMILES CC(=O)O[C@H]1CC2CCC1(C)C2(C)C; InChIKey KGEKLUUHTZCSIP-YZRBJQDESA-N; synonyms (1R,2S,4R)-(+)-Bornyl acetate; KEGG C11338; reaction: Acetyl-CoA + d-Borneol <=> CoA + Bornyl acetate (rxn12173)
Antimycin A1 (cpd08195): formula C28H40N2O9, charge 0, mass 548.0; SMILES CCCCCCC1C(=O)OC(C)C(NC(=O)c2cccc(NC=O)c2O)C(=O)OC(C)C1OC(=O)CC(C)C; InChIKey UIFFUZWRFRDZJC-UHFFFAOYSA-N; KEGG C11339
Antimony potassium tartrate (cpd08196): formula C8H10K2O15Sb2, charge 0, mass 536.0; SMILES O.O.O.O=C([O-])C1[O][Sb]2[O]C(=O)C([O]2)C(C(=O)[O-])[O][Sb]2[O]C(=O)C1[O]2.[K+].[K+]; InChIKey IPIBSWVIGQWFFG-UHFFFAOYSA-J; KEGG C11340
N-Acetylphenylalanine beta-naphthyl ester (cpd08197): formula C21H19NO3, charge 0, mass 333.0; SMILES CC(=O)NC(Cc1ccccc1)C(=O)Oc1ccc2ccccc2c1; InChIKey BBXRRTJNJCPGBU-UHFFFAOYSA-N; synonyms N-Acetyl-DL-phenylalanine beta-naphthyl ester; KEGG C11341
Oxolinic acid (cpd08198): formula C13H10NO5, charge -1, mass 260.0; SMILES CCn1cc(C(=O)[O-])c(=O)c2cc3c(cc21)OCO3; InChIKey KYGZCKSPAKDVKC-UHFFFAOYSA-M; KEGG C11342
Salicylhydroxamic acid (cpd08199): formula C7H7NO3, charge 0, mass 153.0; SMILES O=C(NO)c1ccccc1O; InChIKey HBROZNQEVUILML-UHFFFAOYSA-N; synonyms 2-hydroxybenzohydroxamic acid; N,2-dihydroxybenzamide; N,2-dihydroxybenzenecarboximidic acid; SHAM; salicylohydroxamic acid; KEGG C11343; MetaCyc CPD-6543
tert-Butyl methyl ether (cpd08200): formula C5H12O, charge 0, mass 88.0; SMILES COC(C)(C)C; InChIKey BZLVMXJERCGZMT-UHFFFAOYSA-N; synonyms 2-methoxy-2-methylpropane; MTBE; Methyl tert-butyl ether; methyl tert-butyl ether; KEGG C11344; MetaCyc CPD-19011; reaction: NADH + O2 + H+ + tert-Butyl methyl ether => H2O + NAD + tert-butoxymethanol (rxn45468)
Triazolealanine (cpd08201): formula C5H8N4O2, charge 0, mass 156.0; SMILES [NH3+]C(Cc1nc[nH]n1)C(=O)[O-]; InChIKey CAPORZWUTKSILW-UHFFFAOYSA-N; synonyms 1,2,4-Triazole-3-alanine; 1,2,4-triazole-3-alanine; 3-(1H-1,2,4-triazol-3-yl)alanine; KEGG C11345; MetaCyc CPD-19543
16alpha,17beta-Estriol 17-(beta-D-glucuronide) (cpd08202): formula C24H31O9, charge -1, mass 463.0; SMILES C[C@]12CC[C@@H]3c4ccc(O)cc4CC[C@H]3[C@@H]1C[C@@H](O)[C@@H]2O[C@@H]1O[C@H](C(=O)[O-])[C@@H](O)[C@H](O)[C@H]1O; InChIKey CZGFLAQOJPXVRV-FLVROIOLSA-M; synonyms 16alpha,17beta-estriol 17-O-(beta-D-glucuronate); KEGG C11346; ChEBI 178100; reaction: Adenosine 3-5-bisphosphate + H+ + 16alpha,17beta-estriol 17-O-(3-sulfo-beta-D-glucuronate) => 3-phosphoadenylylsulfate + 16alpha,17beta-Estriol 17-(beta-D-glucuronide) (rxn56580)
(+)-trans-alpha-Irone (cpd08205): formula C14H22O, charge 0, mass 206.0; SMILES CC(=O)/C=C/[C@H]1C(C)=CC[C@H](C)C1(C)C; InChIKey JZQOJFLIJNRDHK-SXDPYWSBSA-N; KEGG C11350
(-)-Anaferine (cpd08213): formula C13H26N2O, charge 2, mass 224.0; SMILES O=C(C[C@H]1CCCC[NH2+]1)C[C@H]1CCCC[NH2+]1; InChIKey JFMCQBGTUJUOAB-VXGBXAGGSA-P; synonyms D-(-)-Anaferine; KEGG C11358
(+)-Nornicotine (cpd08215): formula C9H13N2, charge 1, mass 148.0; SMILES c1cncc([C@H]2CCC[NH2+]2)c1; InChIKey MYKUKUCHPMASKF-SECBINFHSA-O; synonyms (R)-nornicotine; KEGG C11360; MetaCyc CPD-22868; reaction: Nicotine => (+)-Nornicotine (rxn15637)
N-Acetylleukotriene E4 (cpd08216): formula C25H37NO6S, charge -2, mass 479.0; SMILES CCCCC/C=C\C/C=C\C=C\C=C\[C@@H](SCC(NC(C)=O)C(=O)[O-])[C@@H](O)CCCC(=O)[O-]; InChIKey BGGYAYMMFYBWEX-PJEAHERNSA-L; KEGG C11361
BQ 485 (cpd08217): formula C35H43N6O5, charge -1, mass 627.0; SMILES CC(C)C[C@H](NC(=O)N1CCCCCC1)C(=O)N[C@H](Cc1c[nH]c2ccccc12)C(=O)N[C@H](Cc1c[nH]c2ccccc12)C(=O)[O-]; InChIKey ZBJNAHVLKNFOPP-OJDZSJEKSA-M; synonyms Perhydroazepino-N-carbonyl-L-Leu-D-Trp-D-Trp; KEGG C11362
Sulfobromophthalein (cpd08218): formula C20H8Br4O10S2, charge -2, mass 792.0; SMILES O=C1OC(c2ccc(O)c(S(=O)(=O)[O-])c2)(c2ccc(O)c(S(=O)(=O)[O-])c2)c2c(Br)c(Br)c(Br)c(Br)c21; InChIKey OHTXTCNTQJFRIG-UHFFFAOYSA-L; KEGG C11363
CPT-11 carboxylate form (cpd08219): formula C33H40N4O7, charge 0, mass 603.0; SMILES CCc1c2c(nc3ccc(OC(=O)N4CCC([NH+]5CCCCC5)CC4)cc13)-c1cc(C(O)(CC)C(=O)[O-])c(CO)c(=O)n1C2; InChIKey DCYPPLWVDXGNOW-XIFFEERXSA-N; synonyms Irinotecan carboxylate; KEGG C11365
SN-38 carboxylate form (cpd08220): formula C22H21N2O6, charge -1, mass 409.0; SMILES CCc1c2c(nc3ccc(O)cc13)-c1cc(C(O)(CC)C(=O)[O-])c(CO)c(=O)n1C2; InChIKey IRKZFHZUIBLGKU-QFIPXVFZSA-M; KEGG C11366